iEC1356_Bl21DE3: Pentose phosphate pathway
Organism: Escherichia coli BL21(DE3)
11 reactions and 14 genes.
The model file names no subsystems; reactions are grouped by the subsystem or pathway that their identifiers have in BiGG, VMH, KEGG or MetaCyc, so a group may be only a fragment of its pathway.

reaction | equation | compartment | EC | gene rule | PMID
6-phosphogluconate dehydratase | 6-Phospho-D-gluconate → 2-Dehydro-3-deoxy-D-gluconate 6-phosphate + H2O | cytosol | 4.2.1.12 | ECD_RS09585 | -
2-dehydro-3-deoxy-phosphogluconate aldolase | 2-Dehydro-3-deoxy-D-gluconate 6-phosphate → Glyceraldehyde 3-phosphate + Pyruvate | cytosol | 4.1.2.14, 4.1.2.55 | ECD_RS09580 | -
Transaldolase | Glyceraldehyde 3-phosphate + Sedoheptulose 7-phosphate ⇌ D-Erythrose 4-phosphate + D-Fructose 6-phosphate | cytosol | 2.2.1.2 | ECD_RS12235 or ECD_RS00045 | -
Sedoheptulose 1,7-bisphosphate D-glyceraldehyde-3-phosphate-lyase | Sedoheptulose 1,7-bisphosphate ⇌ Dihydroxyacetone phosphate + D-Erythrose 4-phosphate | cytosol | 4.1.2.13 | ECD_RS14405 | -
Transketolase | D-Erythrose 4-phosphate + D-Xylulose 5-phosphate ⇌ D-Fructose 6-phosphate + Glyceraldehyde 3-phosphate | cytosol | 2.2.1.1 | ECD_RS14450 or ECD_RS12240 | -
Transketolase | Alpha-D-Ribose 5-phosphate + D-Xylulose 5-phosphate ⇌ Glyceraldehyde 3-phosphate + Sedoheptulose 7-phosphate | cytosol | 2.2.1.1 | ECD_RS14450 or ECD_RS12240 | -
Phosphofructokinase (s7p) | ATP + Sedoheptulose 7-phosphate → ADP + H+ + Sedoheptulose 1,7-bisphosphate | cytosol | 2.7.1.11 | ECD_RS19925 | -
Glucose 6-phosphate dehydrogenase | D-Glucose 6-phosphate + NADP+ ⇌ 6-phospho-D-glucono-1,5-lactone + H+ + NADPH | cytosol | 1.1.1.363, 1.1.1.49 | ECD_RS09590 | -
Phosphogluconate dehydrogenase | 6-Phospho-D-gluconate + NADP+ → CO2 + NADPH + D-Ribulose 5-phosphate | cytosol | 1.1.1.44, 1.1.1.351 | ECD_RS10185 | -
Ribulose 5-phosphate 3-epimerase | D-Ribulose 5-phosphate ⇌ D-Xylulose 5-phosphate | cytosol | 5.1.3.1 | ECD_RS21950 or ECD_RS16895 | -
Ribose-5-phosphate isomerase | Alpha-D-Ribose 5-phosphate ⇌ D-Ribulose 5-phosphate | cytosol | 5.3.1.6 | ECD_RS14350 or ECD_RS20855 | -